Automatic matches of the figure's words to Homo sapiens gene names (unchecked): SRC, C2, SMURF2, SMAD7, HGF, MITF, CREB1

Caption: C-Met structure, relevant miRNAs and important signaling pathways involved in HGF/c-Met regulation in BCa. HGF/c-Met-TGFβ signaling: HGF/c-Met activates the phosphorylation of SMURF2 induced by c-SRC, dissociating SMAD7 from SMURF2 and facilitating the interactions between C2 and HECT domains, which in turn puts SMURF2 in a closed inactive status. The silence of SMURF2 stabilizes TβR and upregulates the TGFβ signaling pathway and eventually causes EMT.
Paper: c-Met: A Promising Therapeutic Target in Bladder Cancer. Yanfei Feng, et al. Cancer Manag Res. 2022;14:2379-2388. PMC9374328, F1
Pathway figure: c-Met: A Promising Therapeutic Target in Bladder Cancer
